MNXR188453: 5'-methylthioadenosine phosphorylase

Reaction: S-methyl-5'-thioadenosine (MNXM1101977) + phosphate (MNXM9) = 5-Methylthio-5-deoxy-D-ribose 1-phosphate (MNXM1103417) + adenine (MNXM168)
Not balanced or not checked.
Compounds:
- S-methyl-5'-thioadenosine (MNXM1101977; chebi:17509), C11H15N5O3S, charge 0, SMILES CSC[C@H]1O[C@@H](N2C=NC3=C2N=CN=C3N)[C@H](O)[C@@H]1O
- phosphate (MNXM9; chebi:43474), HO4P, charge -2, SMILES [H]OP(=O)([O-])[O-]
- 5-Methylthio-5-deoxy-D-ribose 1-phosphate (MNXM1103417; seedM:cpd29669)
- adenine (MNXM168; chebi:16708), C5H5N5, charge 0, SMILES NC1=C2N=CNC2=NC=N1

The same reaction in each source database:
- ModelSEED rxn30079 (5'-methylthioadenosine phosphorylase; MTAP): Phosphate + H+ + 5-Methylthioadenosine = Adenine + 5-Methylthio-5-deoxy-D-ribose 1-phosphate
